Regulon: ModE regulon
Organism: Shewanella sp MR-7
Source: RegPrecise 3
Regulator type: Transcription factor
Regulation mode: repressor
Size: 4 genes in 2 operons
Method: comparative genomics reconstruction; positions are relative to the first gene's start codon
Biological process: Molybdopterin biosynthesis; Molybdenum homeostasis
Effector: Molybdate
Regulator family: ModE
Regulator locus tag: Shewmr7_0770
Regulog: ModE - Shewanellaceae

Regulated operons:
Operon modA2-modB2-modC2
  Site: ATCGATATATAGATTGGTATATAACGAT at -52 (score 6.4)
  modA2 (Shewmr7_0769): Molybdenum ABC transporter, periplasmic molybdenum-binding protein ModA (TC 3.A.1.8.1)
  modB2 (Shewmr7_0768): Molybdenum transport system permease protein ModB (TC 3.A.1.8.1)
  modC2 (Shewmr7_0767): Molybdenum transport ATP-binding protein ModC (TC 3.A.1.8.1)
Operon modE
  Site: ATCGTTATATACCAATCTATATATCGAT at -178 (score 6.4)
  modE (Shewmr7_0770): Molybdate-responsive transcriptional regulator ModE
